Pathway figure: Role of cytokines in DC and T-cell interactions
Paper: Dynamic interactions between T cells and dendritic cells and their derived cytokines/chemokines in the rheumatoid synovium. Pierre Miossec. Arthritis Res Ther. 2008;10(Suppl 1):S2-S2. PMC2582809, Figure 1
Automatic matches of the figure's words to Homo sapiens gene names (unchecked): APC, IL23R, FOXP3

Caption: Role of cytokines in DC and T-cell interactions. Dendritic cells (DCs) produce IL-12 and IL-18; these favour the T-helper (Th)1 pathway, which is characterized by the transcription factor T-bet and the production of IFN-γ. The Th17 pathway results from the combined action of transforming growth factor (TGF)-β plus IL-6 and of IL-23. This pathway is characterized by the transcription factor retinoid-related orphan receptor (ROR)γt and by the production of IL-17. The effector Th1 and Th17 pathways are under the control of the regulatory pathway that is characterized by the transcription factor FoxP3 and the production of TGF-β and IL-10. Defects in this pathway may contribute to the consequences of the chronic RA synovitis that leads to destruction and lack of repair. It should be noted that some of these concepts have been established in the mouse; it is unclear to what extent they apply to humans.
